MNXR201301: reaction in the MetaNetX namespace

Reaction: UDP (MNXM1102128) + an N(4)-{beta-D-GlcNAc-(1->2)-[beta-D-GlcNAc-(1->4)]-alpha-D-Man-(1->3)-[beta-D-Gal-(1->4)-beta-D-GlcNAc-(1->2)-alpha-D-Man-(1->6)]-beta-D-Man-(1->4)-beta-D-GlcNAc-(1->4)-beta-D-GlcNAc}-L-asparaginyl-[protein] (MNXM1563301) = UDP-N-acetyl-alpha-D-glucosamine (MNXM1104529) + an N(4)-{beta-D-GlcNAc-(1->2)-alpha-D-Man-(1->3)-[beta-D-Gal-(1->4)-beta-D-GlcNAc-(1->2)-alpha-D-Man-(1->6)]-beta-D-Man-(1->4)-beta-D-GlcNAc-(1->4)-beta-D-GlcNAc}-L-asparaginyl-[protein] (MNXM1563300)
Not balanced or not checked.
Compounds:
- UDP (MNXM1102128; chebi:58223), C9H11N2O12P2, charge -3, SMILES O=C1C=CN([C@@H]2O[C@H](COP(=O)([O-])OP(=O)([O-])[O-])[C@@H](O)[C@H]2O)C(=O)N1
- an N(4)-{beta-D-GlcNAc-(1->2)-[beta-D-GlcNAc-(1->4)]-alpha-D-Man-(1->3)-[beta-D-Gal-(1->4)-beta-D-GlcNAc-(1->2)-alpha-D-Man-(1->6)]-beta-D-Man-(1->4)-beta-D-GlcNAc-(1->4)-beta-D-GlcNAc}-L-asparaginyl-[protein] (MNXM1563301; rheaG:17738)
- UDP-N-acetyl-alpha-D-glucosamine (MNXM1104529; chebi:57705), C17H25N3O17P2, charge -2, SMILES CC(=O)N[C@H]1[C@@H](OP(=O)([O-])OP(=O)([O-])OC[C@H]2O[C@@H](N3C=CC(=O)NC3=O)[C@H](O)[C@@H]2O)O[C@H](CO)[C@@H](O)[C@@H]1O
- an N(4)-{beta-D-GlcNAc-(1->2)-alpha-D-Man-(1->3)-[beta-D-Gal-(1->4)-beta-D-GlcNAc-(1->2)-alpha-D-Man-(1->6)]-beta-D-Man-(1->4)-beta-D-GlcNAc-(1->4)-beta-D-GlcNAc}-L-asparaginyl-[protein] (MNXM1563300; rheaG:17737)

The same reaction in each source database:
- Rhea 69627: an N(4)-{beta-D-GlcNAc-(1->2)-alpha-D-Man-(1->3)-[beta-D-Gal-(1->4)-beta-D-GlcNAc-(1->2)-alpha-D-Man-(1->6)]-beta-D-Man-(1->4)-beta-D-GlcNAc-(1->4)-beta-D-GlcNAc}-L-asparaginyl-[protein] + UDP-N-acetyl-alpha-D-glucosamine = an N(4)-{beta-D-GlcNAc-(1->2)-[beta-D-GlcNAc-(1->4)]-alpha-D-Man-(1->3)-[beta-D-Gal-(1->4)-beta-D-GlcNAc-(1->2)-alpha-D-Man-(1->6)]-beta-D-Man-(1->4)-beta-D-GlcNAc-(1->4)-beta-D-GlcNAc}-L-asparaginyl-[protein] + UDP + H(+)
